Organism: Gallus gallus
Source: PhosphoSitePlus regulatory sites

Modified sites with a known effect (2):
- S170 phosphorylation: LPRPKKPsLPSPAAK | process: transcription, altered | PMID 19372136
- S173 phosphorylation: PKKPSLPsPAAKPKL | function: phosphorylation | process: transcription, altered | PMID 19372136

Protein: BLNK (SH2 domain containing 6)
Protein type: Adaptor/scaffold
UniProt: Q9YGC1
